RHEA:39355: (2E,11Z,14Z,17Z,20Z)-hexacosapentaenoyl-CoA + NADPH + H(+) = (11Z,14Z,17Z,20Z)-hexacosatetraenoyl-CoA + NADP(+)

Left side:
- (2E,11Z,14Z,17Z,20Z)-hexacosapentaenoyl-CoA [(2E,11Z,14Z,17Z,20Z)-hexacosapentaenoyl-CoA(4−)]: CHEBI:76421; formula C47H72N7O17P3S, charge -4; SMILES CCCCC/C=C\C/C=C\C/C=C\C/C=C\CCCCCCC/C=C/C(=O)SCCNC(=O)CCNC(=O)[C@H](O)C(C)(C)COP(=O)([O-])OP(=O)([O-])OC[C@H]1O[C@@H](n2cnc3c(N)ncnc32)[C@H](O)[C@@H]1OP(=O)([O-])[O-]
- NADPH [NADPH(4−)]: CHEBI:57783; formula C21H26N7O17P3, charge -4; SMILES NC(=O)C1=CN([C@@H]2O[C@H](COP(=O)([O-])OP(=O)([O-])OC[C@H]3O[C@@H](n4cnc5c(N)ncnc54)[C@H](OP(=O)([O-])[O-])[C@@H]3O)[C@@H](O)[C@H]2O)C=CC1
- H(+) [hydron]: CHEBI:15378; formula H, charge 1; SMILES [H+]
Right side:
- (11Z,14Z,17Z,20Z)-hexacosatetraenoyl-CoA [(11Z,14Z,17Z,20Z)-hexacosatetraenoyl-CoA(4−)]: CHEBI:74282; formula C47H74N7O17P3S, charge -4; SMILES CCCCC/C=C\C/C=C\C/C=C\C/C=C\CCCCCCCCCC(=O)SCCNC(=O)CCNC(=O)[C@H](O)C(C)(C)COP(=O)([O-])OP(=O)([O-])OC[C@H]1O[C@@H](n2cnc3c(N)ncnc32)[C@H](O)[C@@H]1OP(=O)([O-])[O-]
- NADP(+) [NADP(3−)]: CHEBI:58349; formula C21H25N7O17P3, charge -3; SMILES NC(=O)c1ccc[n+]([C@@H]2O[C@H](COP(=O)([O-])OP(=O)([O-])OC[C@H]3O[C@@H](n4cnc5c(N)ncnc54)[C@H](OP(=O)([O-])[O-])[C@@H]3O)[C@@H](O)[C@H]2O)c1
Reaction SMILES (left to right): CCCCC/C=C\C/C=C\C/C=C\C/C=C\CCCCCCC/C=C/C(=O)SCCNC(=O)CCNC(=O)[C@H](O)C(C)(C)COP(=O)([O-])OP(=O)([O-])OC[C@H]1O[C@@H](N2C=NC3=C2N=CN=C3N)[C@H](O)[C@@H]1OP(=O)([O-])[O-].NC(=O)C1=CN([C@@H]2O[C@H](COP(=O)([O-])OP(=O)([O-])OC[C@H]3O[C@@H](N4C=NC5=C4N=CN=C5N)[C@H](OP(=O)([O-])[O-])[C@@H]3O)[C@@H](O)[C@H]2O)C=CC1.[H+]>>CCCCC/C=C\C/C=C\C/C=C\C/C=C\CCCCCCCCCC(=O)SCCNC(=O)CCNC(=O)[C@H](O)C(C)(C)COP(=O)([O-])OP(=O)([O-])OC[C@H]1O[C@@H](N2C=NC3=C2N=CN=C3N)[C@H](O)[C@@H]1OP(=O)([O-])[O-].NC(=O)C1=CC=C[N+]([C@@H]2O[C@H](COP(=O)([O-])OP(=O)([O-])OC[C@H]3O[C@@H](N4C=NC5=C4N=CN=C5N)[C@H](OP(=O)([O-])[O-])[C@@H]3O)[C@@H](O)[C@H]2O)=C1
Status: approved, chemically balanced.
Gene Ontology function: GO:0019166 trans-2-enoyl-CoA reductase (NADPH) activity
Specific form of: a very-long-chain 2,3-saturated fatty acyl-CoA + NADP(+) = a very-long-chain (2E)-enoyl-CoA + NADPH + H(+) (RHEA:14473)

Literature: PMID:12482854
